Reaction: 17alpha-hydroxypregnenolone (MNXM730460) = 3beta-hydroxyandrost-5-en-17-one (MNXM731293) + acetaldehyde (MNXM75)
Mass and charge balanced.
Compounds:
- 17alpha-hydroxypregnenolone (MNXM730460; chebi:28750), C21H32O3, charge 0, SMILES CC(=O)[C@@]1(O)CC[C@H]2[C@@H]3CC=C4C[C@@H](O)CC[C@]4(C)[C@H]3CC[C@@]21C
- 3beta-hydroxyandrost-5-en-17-one (MNXM731293; chebi:28689), C19H28O2, charge 0, SMILES C[C@]12CC[C@H](O)CC1=CC[C@@H]1[C@@H]2CC[C@]2(C)C(=O)CC[C@@H]12
- acetaldehyde (MNXM75; chebi:15343), C2H4O, charge 0, SMILES CC=O

The same reaction in each source database:
- ModelSEED: 17alpha-Hydroxypregnenolone = Acetaldehyde + DHA

Names: 17alpha-Hydroxypregnenolone acetaldehyde-lyase; R08516
EC numbers: 4.1.2.30 (Transferred entry: 1.14.14.32)
Source identifiers: ModelSEED rxn12159
MetaNetX MNXR136795
